Reaction: Gibberellin A51 <-> Gibberellin A51-catabolite (SABIO-RK)
Pathways: Biosynthesis of secondary metabolites; Diterpenoid biosynthesis
KEGG Reaction: R06343